L-valine biosynthesis in Methylibium petroleiphilum (strain ATCC BAA-1232 / LMG 22953 / PM1)

Class: Amino-acid biosynthesis

Sub-pathway: L-valine from pyruvate
Step 2 of 4: Ketol-acid reductoisomerase (NADP(+)), gene ilvC (Mpe_A2103), UniProt A2SHM0, EC 1.1.1.86
  (2R)-2,3-dihydroxy-3-methylbutanoate + NADP(+) = (2S)-2-acetolactate + NADPH + H(+) [RHEA:22068]
  (2R,3R)-2,3-dihydroxy-3-methylpentanoate + NADP(+) = (S)-2-ethyl-2-hydroxy-3-oxobutanoate + NADPH + H(+) [RHEA:13493]
  Cofactors: Mg(2+)
  Evidence for the pathway: by sequence model
Step 3 of 4: Dihydroxy-acid dehydratase, gene ilvD (Mpe_A1387), UniProt A2SFL0, EC 4.2.1.9
  (2R)-2,3-dihydroxy-3-methylbutanoate => 3-methyl-2-oxobutanoate + H2O [RHEA:24809]
  (2R,3R)-2,3-dihydroxy-3-methylpentanoate => (S)-3-methyl-2-oxopentanoate + H2O [RHEA:27694]
  Cofactors: [2Fe-2S] cluster, Mg(2+)
  Function: Functions in the biosynthesis of branched-chain amino acids. Catalyzes the dehydration of (2R,3R)-2,3-dihydroxy-3-methylpentanoate (2,3-dihydroxy-3-methylvalerate) into 2-oxo-3-methylpentanoate (2-oxo-3-methylvalerate) and of (2R)-2,3-dihydroxy-3-methylbutanoate (2,3-dihydroxyisovalerate) into 2-oxo-3-methylbutanoate (2-oxoisovalerate), the penultimate precursor to L-isoleucine and L-valine, respectively.
  Evidence for the pathway: by sequence model
